Organism: Frankia casuarinae (strain DSM 45818 / CECT 9043 / HFP020203 / CcI3)

Sub-pathway: D-glyceraldehyde 3-phosphate and glycerone phosphate from D-glucose
Step 2 of 4: Glucose-6-phosphate isomerase, gene pgi (Francci3_0045), UniProt Q2JH03, EC 5.3.1.9
  alpha-D-glucose 6-phosphate = beta-D-fructose 6-phosphate [RHEA:11816]
  Location: Cytoplasm
  Function: Catalyzes the reversible isomerization of glucose-6-phosphate to fructose-6-phosphate.
  Evidence for the pathway: by sequence model

Sub-pathway: pyruvate from D-glyceraldehyde 3-phosphate
Step 2 of 5: Phosphoglycerate kinase, gene pgk (Francci3_1638), UniProt Q2JCH8, EC 2.7.2.3
  (2R)-3-phosphoglycerate + ATP = (2R)-3-phospho-glyceroyl phosphate + ADP [RHEA:14801]
  Location: Cytoplasm
  Evidence for the pathway: by sequence model
Step 4 of 5: Enolase, gene eno (Francci3_3923), UniProt Q2J619, EC 4.2.1.11
  (2R)-2-phosphoglycerate = phosphoenolpyruvate + H2O [RHEA:10164]
  Cofactors: Mg(2+)
  Location: Cytoplasm. Secreted. Cell surface
  Evidence for the pathway: by sequence model

Pathway: glycolysis (carbohydrate degradation) in Frankia casuarinae (strain DSM 45818 / CECT 9043 / HFP020203 / CcI3).
